One subsystem of iECS88_1305, a genome-scale metabolic model of Escherichia coli S88: 271 reactions and 6 genes (part 2 of 2).

135. GTP transport via diffusion (extracellular to periplasm)
   GTP [extracellular space] <=> GTP [periplasm]
   Genes: phoE [ECS88_0276] or ompF [ECS88_0957] or ompN [ECS88_1492] or ompC [ECS88_2364]

136. D-galactonate transport via diffusion (extracellular to periplasm)
   D-Galactonate [extracellular space] <=> D-Galactonate [periplasm]
   Genes: phoE [ECS88_0276] or ompF [ECS88_0957] or ompN [ECS88_1492] or ompC [ECS88_2364]

137. Hydrogen peroxide transport via diffusion (external)
   Hydrogen peroxide [extracellular space] <=> Hydrogen peroxide [periplasm]
   Genes: phoE [ECS88_0276] or ompF [ECS88_0957] or ompN [ECS88_1492] or ompC [ECS88_2364]

138. H2O transport via diffusion (extracellular to periplasm)
   H2O [extracellular space] <=> H2O [periplasm]
   Genes: ompA [ECS88_0978] or ompC [ECS88_2364] or phoE [ECS88_0276] or ompG [ECS88_1461] or ompN [ECS88_1492] or ompF [ECS88_0957] (can also be spontaneous)

139. D-galactarte transport via diffusion (extracellular to periplasm)
   D-Galactarate [extracellular space] <=> D-Galactarate [periplasm]
   Genes: phoE [ECS88_0276] or ompF [ECS88_0957] or ompN [ECS88_1492] or ompC [ECS88_2364]

140. H2s transport via diffusion (extracellular to periplasm)
   Hydrogen sulfide [extracellular space] <=> Hydrogen sulfide [periplasm]
   Genes: phoE [ECS88_0276] or ompF [ECS88_0957] or ompN [ECS88_1492] or ompC [ECS88_2364]

141. Hydrogen transport via diffusion (extracellular to periplasm)
   Hydrogen [extracellular space] <=> Hydrogen [periplasm]
   Genes: phoE [ECS88_0276] or ompF [ECS88_0957] or ompN [ECS88_1492] or ompC [ECS88_2364]

142. Mercury (Hg+2) transport via diffusion (extracellular to periplasm)
   Mercury charged 2 [extracellular space] <=> Mercury charged 2 [periplasm]
   Genes: phoE [ECS88_0276] or ompF [ECS88_0957] or ompN [ECS88_1492] or ompC [ECS88_2364]

143. L-histidine transport via diffusion (extracellular to periplasm)
   L-Histidine [extracellular space] <=> L-Histidine [periplasm]
   Genes: phoE [ECS88_0276] or ompF [ECS88_0957] or ompN [ECS88_1492] or ompC [ECS88_2364]

144. 3-hydroxycinnamic acid transport via diffusion (extracellular to periplasm)
   3-hydroxycinnamic acid [extracellular space] <=> 3-hydroxycinnamic acid [periplasm]
   Genes: phoE [ECS88_0276] or ompF [ECS88_0957] or ompN [ECS88_1492] or ompC [ECS88_2364]

145. L-homoserine transport via diffusion (extracellular to periplasm)
   L-Homoserine [extracellular space] <=> L-Homoserine [periplasm]
   Genes: phoE [ECS88_0276] or ompF [ECS88_0957] or ompN [ECS88_1492] or ompC [ECS88_2364]

146. 3-(3-hydroxyphenyl)propionate transport via diffusion (extracellular to periplasm)
   3-(3-hydroxy-phenyl)propionate [extracellular space] <=> 3-(3-hydroxy-phenyl)propionate [periplasm]
   Genes: ompF [ECS88_0957] or ompN [ECS88_1492] or ompC [ECS88_2364] or phoE [ECS88_0276]

147. Galactitol transport via diffusion (extracellular to periplasm)
   Galactitol [extracellular space] <=> Galactitol [periplasm]
   Genes: phoE [ECS88_0276] or ompF [ECS88_0957] or ompN [ECS88_1492] or ompC [ECS88_2364]

148. L-idonate transport via diffusion (extracellular to periplasm)
   L-Idonate [extracellular space] <=> L-Idonate [periplasm]
   Genes: phoE [ECS88_0276] or ompF [ECS88_0957] or ompN [ECS88_1492] or ompC [ECS88_2364]

149. Hexanoate transport via diffusion (extracellular to periplasm)
   Hexanoate (n-C6:0) [extracellular space] <=> Hexanoate (n-C6:0) [periplasm]
   Genes: ompC [ECS88_2364] or phoE [ECS88_0276] or ompF [ECS88_0957] or ompN [ECS88_1492]

150. D-galacturonate transport via diffusion (extracellular to periplasm)
   D-Galacturonate [extracellular space] <=> D-Galacturonate [periplasm]
   Genes: phoE [ECS88_0276] or ompF [ECS88_0957] or ompN [ECS88_1492] or ompC [ECS88_2364]

151. L-isoleucine transport via diffusion (extracellular to periplasm)
   L-Isoleucine [extracellular space] <=> L-Isoleucine [periplasm]
   Genes: phoE [ECS88_0276] or ompF [ECS88_0957] or ompN [ECS88_1492] or ompC [ECS88_2364]

152. Hypoxanthine transport via diffusion (extracellular to periplasm)
   Hypoxanthine [extracellular space] <=> Hypoxanthine [periplasm]
   Genes: phoE [ECS88_0276] or ompF [ECS88_0957] or ompN [ECS88_1492] or ompC [ECS88_2364]

153. Proton transport via diffusion (extracellular to periplasm)
   H+ [extracellular space] <=> H+ [periplasm]
   Genes: ompF [ECS88_0957] or ompN [ECS88_1492] or ompC [ECS88_2364] or phoE [ECS88_0276]

154. IMP transport via diffusion (extracellular to periplasm)
   IMP [extracellular space] <=> IMP [periplasm]
   Genes: phoE [ECS88_0276] or ompF [ECS88_0957] or ompN [ECS88_1492] or ompC [ECS88_2364]

155. Indole transport via diffusion (extracellular to periplasm)
   Indole [extracellular space] <=> Indole [periplasm]
   Genes: phoE [ECS88_0276] or ompF [ECS88_0957] or ompN [ECS88_1492] or ompC [ECS88_2364]

156. Inositol transport via diffusion (extracellular to periplasm)
   Myo-Inositol [extracellular space] <=> Myo-Inositol [periplasm]
   Genes: phoE [ECS88_0276] or ompF [ECS88_0957] or ompN [ECS88_1492] or ompC [ECS88_2364]

157. L-lactate transport via diffusion (extracellular to periplasm)
   L-Lactate [extracellular space] <=> L-Lactate [periplasm]
   Genes: ompF [ECS88_0957] or ompN [ECS88_1492] or ompC [ECS88_2364] or phoE [ECS88_0276]

158. D-galactose transport via diffusion (extracellular to periplasm)
   D-Galactose [extracellular space] <=> D-Galactose [periplasm]
   Genes: phoE [ECS88_0276] or ompF [ECS88_0957] or ompN [ECS88_1492] or ompC [ECS88_2364]

159. L-alanyl-D-glutamate transport via diffusion (extracellular to periplasm)
   L-alanine-D-glutamate [extracellular space] <=> L-alanine-D-glutamate [periplasm]
   Genes: ompC [ECS88_2364] or ompN [ECS88_1492] or phoE [ECS88_0276] or ompF [ECS88_0957]

160. L-alanyl-L-glutamate transport via diffusion (extracellular to periplasm)
   L-alanine-L-glutamate [extracellular space] <=> L-alanine-L-glutamate [periplasm]
   Genes: ompC [ECS88_2364] or ompN [ECS88_1492] or phoE [ECS88_0276] or ompF [ECS88_0957]

161. Isethionate transport via diffusion (extracellular to periplasm)
   Isethionic acid [extracellular space] <=> Isethionic acid [periplasm]
   Genes: phoE [ECS88_0276] or ompF [ECS88_0957] or ompN [ECS88_1492] or ompC [ECS88_2364]

162. D-glucosamine 6-phosphate transport via diffusion (extracellular to periplasm)
   D-Glucosamine 6-phosphate [extracellular space] <=> D-Glucosamine 6-phosphate [periplasm]
   Genes: phoE [ECS88_0276] or ompF [ECS88_0957] or ompN [ECS88_1492] or ompC [ECS88_2364]

163. Lactose transport via diffusion (extracellular to periplasm)
   Lactose [extracellular space] <=> Lactose [periplasm]
   Genes: phoE [ECS88_0276] or ompF [ECS88_0957] or ompN [ECS88_1492] or ompC [ECS88_2364]

164. D-glucosamine transport via diffusion (extracellular to periplasm)
   D-Glucosamine [extracellular space] <=> D-Glucosamine [periplasm]
   Genes: phoE [ECS88_0276] or ompF [ECS88_0957] or ompN [ECS88_1492] or ompC [ECS88_2364]

165. Potassium transport via diffusion (extracellular to periplasm)
   Potassium [extracellular space] <=> Potassium [periplasm]
   Genes: phoE [ECS88_0276] or ompF [ECS88_0957] or ompN [ECS88_1492] or ompC [ECS88_2364]

166. L-leucine transport via diffusion (extracellular to periplasm)
   L-Leucine [extracellular space] <=> L-Leucine [periplasm]
   Genes: phoE [ECS88_0276] or ompF [ECS88_0957] or ompN [ECS88_1492] or ompC [ECS88_2364]

167. Gamma-butyrobetaine transport via diffusion (extracellular to periplasm)
   Gamma-butyrobetaine [extracellular space] <=> Gamma-butyrobetaine [periplasm]
   Genes: phoE [ECS88_0276] or ompF [ECS88_0957] or ompN [ECS88_1492] or ompC [ECS88_2364]

168. Lipoate transport via diffusion (extracellular to periplasm)
   Lipoate [extracellular space] <=> Lipoate [periplasm]
   Genes: ompN [ECS88_1492] or ompC [ECS88_2364] or ompF [ECS88_0957] or phoE [ECS88_0276]

169. L-methionine S-oxide diffusion (extracellular)
   L-Methionine Sulfoxide [extracellular space] <=> L-Methionine Sulfoxide [periplasm]
   Genes: phoE [ECS88_0276] or ompF [ECS88_0957] or ompN [ECS88_1492] or ompC [ECS88_2364]

170. L-methionine R-oxide diffusion (extracellular)
   L-methionine-R-sulfoxide [extracellular space] <=> L-methionine-R-sulfoxide [periplasm]
   Genes: phoE [ECS88_0276] or ompF [ECS88_0957] or ompN [ECS88_1492] or ompC [ECS88_2364]

171. L-methionine transport via diffusion (extracellular to periplasm)
   L-Methionine [extracellular space] <=> L-Methionine [periplasm]
   Genes: phoE [ECS88_0276] or ompF [ECS88_0957] or ompN [ECS88_1492] or ompC [ECS88_2364]

172. Magnesium (Mg+2) transport via diffusion (extracellular to periplasm)
   Magnesium [extracellular space] <=> Magnesium [periplasm]
   Genes: phoE [ECS88_0276] or ompF [ECS88_0957] or ompN [ECS88_1492] or ompC [ECS88_2364]

173. L-lysine transport via diffusion (extracellular to periplasm)
   L-Lysine [extracellular space] <=> L-Lysine [periplasm]
   Genes: phoE [ECS88_0276] or ompF [ECS88_0957] or ompN [ECS88_1492] or ompC [ECS88_2364]

174. L-Lyxose transport via diffusion (extracellular to periplasm)
   L-Lyxose [extracellular space] <=> L-Lyxose [periplasm]
   Genes: phoE [ECS88_0276] or ompF [ECS88_0957] or ompN [ECS88_1492] or ompC [ECS88_2364]

175. Minocycline transport via diffusion (extracellular to periplasm)
   Minocycline [extracellular space] <=> Minocycline [periplasm]
   Genes: ompN [ECS88_1492] or ompC [ECS88_2364] or ompF [ECS88_0957] or phoE [ECS88_0276]

176. D-Malate transport via diffusion (extracellular to periplasm)
   D-Malate [extracellular space] <=> D-Malate [periplasm]
   Genes: ompC [ECS88_2364] or ompN [ECS88_1492] or phoE [ECS88_0276] or ompF [ECS88_0957]

177. Malate transport via diffusion (extracellular to periplasm)
   L-Malate [extracellular space] <=> L-Malate [periplasm]
   Genes: phoE [ECS88_0276] or ompF [ECS88_0957] or ompN [ECS88_1492] or ompC [ECS88_2364]

178. Molybdate transport via diffusion (extracellular to periplasm)
   Molybdate [extracellular space] <=> Molybdate [periplasm]
   Genes: phoE [ECS88_0276] or ompF [ECS88_0957] or ompN [ECS88_1492] or ompC [ECS88_2364]

179. S-methyl-L-methionine transport via diffusion (extracellular to periplasm)
   S-Methyl-L-methionine [extracellular space] <=> S-Methyl-L-methionine [periplasm]
   Genes: phoE [ECS88_0276] or ompF [ECS88_0957] or ompN [ECS88_1492] or ompC [ECS88_2364]

180. Mannose 6-phosphate transport via diffusion (extracellular to periplasm)
   D-Mannose 6-phosphate [extracellular space] <=> D-Mannose 6-phosphate [periplasm]
   Genes: phoE [ECS88_0276] or ompF [ECS88_0957] or ompN [ECS88_1492] or ompC [ECS88_2364]

181. Mannitol transport via diffusion (extracellular to periplasm)
   D-Mannitol [extracellular space] <=> D-Mannitol [periplasm]
   Genes: phoE [ECS88_0276] or ompF [ECS88_0957] or ompN [ECS88_1492] or ompC [ECS88_2364]

182. Manganese (Mn+2) transport via diffusion (extracellular to periplasm)
   Manganese [extracellular space] <=> Manganese [periplasm]
   Genes: phoE [ECS88_0276] or ompF [ECS88_0957] or ompN [ECS88_1492] or ompC [ECS88_2364]

183. Methanesulfonate transport via diffusion (extracellular to periplasm)
   Methanesulfonate [extracellular space] <=> Methanesulfonate [periplasm]
   Genes: phoE [ECS88_0276] or ompF [ECS88_0957] or ompN [ECS88_1492] or ompC [ECS88_2364]

184. Nitrious oxide transport via diffusion (extracellular to periplasm)
   Nitrous oxide [extracellular space] <=> Nitrous oxide [periplasm]
   Genes: phoE [ECS88_0276] or ompF [ECS88_0957] or ompN [ECS88_1492] or ompC [ECS88_2364]

185. 2-O-alpha-mannosyl-D-glycerate transport via diffusion (extracellular to periplasm)
   2(alpha-D-Mannosyl)-D-glycerate [extracellular space] <=> 2(alpha-D-Mannosyl)-D-glycerate [periplasm]
   Genes: phoE [ECS88_0276] or ompF [ECS88_0957] or ompN [ECS88_1492] or ompC [ECS88_2364]

186. Nicotinic acid transport via diffusion (extracellular to periplasm)
   Nicotinate [extracellular space] <=> Nicotinate [periplasm]
   Genes: phoE [ECS88_0276] or ompF [ECS88_0957] or ompN [ECS88_1492] or ompC [ECS88_2364]

187. D-mannose transport via diffusion (extracellular to periplasm)
   D-Mannose [extracellular space] <=> D-Mannose [periplasm]
   Genes: phoE [ECS88_0276] or ompF [ECS88_0957] or ompN [ECS88_1492] or ompC [ECS88_2364]

188. Ammonia transport via diffusion (extracellular to periplasm)
   Ammonium [extracellular space] <=> Ammonium [periplasm]
   Genes: phoE [ECS88_0276] or ompF [ECS88_0957] or ompN [ECS88_1492] or ompC [ECS88_2364]

189. Nickel transport via diffusion (extracellular to periplasm)
   Nickel [extracellular space] <=> Nickel [periplasm]
   Genes: phoE [ECS88_0276] or ompF [ECS88_0957] or ompN [ECS88_1492] or ompC [ECS88_2364]

190. NMN transport via diffusion (extracellular to periplasm)
   NMN [extracellular space] <=> NMN [periplasm]
   Genes: phoE [ECS88_0276] or ompF [ECS88_0957] or ompN [ECS88_1492] or ompC [ECS88_2364]

191. Sodium transport via diffusion (extracellular to periplasm)
   Sodium [extracellular space] <=> Sodium [periplasm]
   Genes: phoE [ECS88_0276] or ompF [ECS88_0957] or ompN [ECS88_1492] or ompC [ECS88_2364]

192. Nitrite transport via diffusion (extracellular to periplasm)
   Nitrite [extracellular space] <=> Nitrite [periplasm]
   Genes: phoE [ECS88_0276] or ompF [ECS88_0957] or ompN [ECS88_1492] or ompC [ECS88_2364]

193. Nitrate transport via diffusion (extracellular to periplasm)
   Nitrate [extracellular space] <=> Nitrate [periplasm]
   Genes: ompN [ECS88_1492] or phoE [ECS88_0276] or ompF [ECS88_0957] or ompC [ECS88_2364]

194. Nitric oxide transport via diffusion (extracellular to periplasm)
   Nitric oxide [extracellular space] <=> Nitric oxide [periplasm]
   Genes: phoE [ECS88_0276] or ompF [ECS88_0957] or ompN [ECS88_1492] or ompC [ECS88_2364]

195. Superoxide anion transport via diffusion (extracellular to periplasm)
   Superoxide anion [extracellular space] <=> Superoxide anion [periplasm]
   Genes: ompN [ECS88_1492] or ompC [ECS88_2364] or phoE [ECS88_0276] or ompF [ECS88_0957]

196. Oxygen transport via diffusion (extracellular to periplasm)
   O2 [extracellular space] <=> O2 [periplasm]
   Genes: phoE [ECS88_0276] or ompF [ECS88_0957] or ompN [ECS88_1492] or ompC [ECS88_2364]

197. Octanoate transport via diffusion (extracellular to periplasm)
   Octanoate (n-C8:0) [extracellular space] <=> Octanoate (n-C8:0) [periplasm]
   Genes: phoE [ECS88_0276] or ompF [ECS88_0957] or ompN [ECS88_1492] or ompC [ECS88_2364]

198. Ornithine transport via diffusion (extracellular to periplasm)
   Ornithine [extracellular space] <=> Ornithine [periplasm]
   Genes: phoE [ECS88_0276] or ompF [ECS88_0957] or ompN [ECS88_1492] or ompC [ECS88_2364]

199. Orotate transport via diffusion (extracellular to periplasm)
   Orotate [extracellular space] <=> Orotate [periplasm]
   Genes: ompC [ECS88_2364] or ompN [ECS88_1492] or ompF [ECS88_0957] or phoE [ECS88_0276]

200. Phenethylamine transport via diffusion (extracellular to periplasm)
   Phenethylamine [extracellular space] <=> Phenethylamine [periplasm]
   Genes: phoE [ECS88_0276] or ompF [ECS88_0957] or ompN [ECS88_1492] or ompC [ECS88_2364]

201. Phenethylacetaldehyde transport via diffusion (extracellular to periplasm)
   Phenylacetaldehyde [extracellular space] <=> Phenylacetaldehyde [periplasm]
   Genes: phoE [ECS88_0276] or ompF [ECS88_0957] or ompN [ECS88_1492] or ompC [ECS88_2364]

202. Melibiose transport via diffusion (extracellular to periplasm)
   Melibiose [extracellular space] <=> Melibiose [periplasm]
   Genes: phoE [ECS88_0276] or ompF [ECS88_0957] or ompN [ECS88_1492] or ompC [ECS88_2364]

203. Methanol transport via diffusion (extracellular to periplasm)
   Methanol [extracellular space] <=> Methanol [periplasm]
   Genes: ompN [ECS88_1492] or ompF [ECS88_0957] or ompC [ECS88_2364] or phoE [ECS88_0276]

204. L-phenylalanine transport via diffusion (extracellular to periplasm)
   L-Phenylalanine [extracellular space] <=> L-Phenylalanine [periplasm]
   Genes: phoE [ECS88_0276] or ompF [ECS88_0957] or ompN [ECS88_1492] or ompC [ECS88_2364]

205. Phosphate transport via diffusion (extracellular to periplasm)
   Phosphate [extracellular space] <=> Phosphate [periplasm]
   Genes: phoE [ECS88_0276] or ompF [ECS88_0957] or ompN [ECS88_1492] or ompC [ECS88_2364]

206. D-methionine transport via diffusion (extracellular to periplasm)
   D-Methionine [extracellular space] <=> D-Methionine [periplasm]
   Genes: phoE [ECS88_0276] or ompF [ECS88_0957] or ompN [ECS88_1492] or ompC [ECS88_2364]

207. Propanal transport via diffusion (extracellular to periplasm)
   Propanal [extracellular space] <=> Propanal [periplasm]
   Genes: phoE [ECS88_0276] or ompF [ECS88_0957] or ompN [ECS88_1492] or ompC [ECS88_2364]

208. Propionate transport via diffusion
   Propionate (n-C3:0) [extracellular space] <=> Propionate (n-C3:0) [periplasm]
   Genes: ompN [ECS88_1492] or ompF [ECS88_0957] or ompC [ECS88_2364] or phoE [ECS88_0276]

209. 3-phenylpropionate transport via diffusion (extracellular to periplasm)
   Phenylpropanoate [extracellular space] <=> Phenylpropanoate [periplasm]
   Genes: phoE [ECS88_0276] or ompF [ECS88_0957] or ompN [ECS88_1492] or ompC [ECS88_2364]

210. Phosphonate transport via diffusion (extracellular to periplasm)
   Phosphonate [extracellular space] <=> Phosphonate [periplasm]
   Genes: phoE [ECS88_0276] or ompF [ECS88_0957] or ompN [ECS88_1492] or ompC [ECS88_2364]

211. Pantothenate transport via diffusion (extracellular to periplasm)
   (R)-Pantothenate [extracellular space] <=> (R)-Pantothenate [periplasm]
   Genes: phoE [ECS88_0276] or ompF [ECS88_0957] or ompN [ECS88_1492] or ompC [ECS88_2364]

212. L-Prolinylglycine transport via diffusion (extracellular to periplasm)
   L-Prolinylglycine [extracellular space] <=> L-Prolinylglycine [periplasm]
   Genes: phoE [ECS88_0276] or ompF [ECS88_0957] or ompN [ECS88_1492] or ompC [ECS88_2364]

213. L-proline transport via diffusion (extracellular to periplasm)
   L-Proline [extracellular space] <=> L-Proline [periplasm]
   Genes: ompN [ECS88_1492] or ompC [ECS88_2364] or phoE [ECS88_0276] or ompF [ECS88_0957]

214. Psicoselysine transporter via diffusion (extracellular)
   Psicoselysine [extracellular space] <=> Psicoselysine [periplasm]
   Genes: ompC [ECS88_2364] or ompN [ECS88_1492] or phoE [ECS88_0276] or ompF [ECS88_0957]

215. Ribose transport via diffusion (extracellular to periplasm)
   D-Ribose [extracellular space] <=> D-Ribose [periplasm]
   Genes: phoE [ECS88_0276] or ompF [ECS88_0957] or ompN [ECS88_1492] or ompC [ECS88_2364]

216. L-rhamnose transport via diffusion (extracellular to periplasm)
   L-Rhamnose [extracellular space] <=> L-Rhamnose [periplasm]
   Genes: ompC [ECS88_2364] or phoE [ECS88_0276] or ompF [ECS88_0957] or ompN [ECS88_1492]

217. Phospho-L-serine transport via diffusion (extracellular to periplasm)
   O-Phospho-L-serine [extracellular space] <=> O-Phospho-L-serine [periplasm]
   Genes: phoE [ECS88_0276] or ompF [ECS88_0957] or ompN [ECS88_1492] or ompC [ECS88_2364]

218. Putrescine transport via diffusion (extracellular to periplasm)
   Putrescine [extracellular space] <=> Putrescine [periplasm]
   Genes: phoE [ECS88_0276] or ompF [ECS88_0957] or ompN [ECS88_1492] or ompC [ECS88_2364]

219. D-sorbitol transport via diffusion (extracellular to periplasm)
   D-Sorbitol [extracellular space] <=> D-Sorbitol [periplasm]
   Genes: phoE [ECS88_0276] or ompF [ECS88_0957] or ompN [ECS88_1492] or ompC [ECS88_2364]

220. Selenate transport via diffusion (extracellular to periplasm)
   Selenate [extracellular space] <=> Selenate [periplasm]
   Genes: ompN [ECS88_1492] or ompF [ECS88_0957] or ompC [ECS88_2364] or phoE [ECS88_0276]

221. Succinate transport via diffusion (extracellular to periplasm)
   Succinate [extracellular space] <=> Succinate [periplasm]
   Genes: phoE [ECS88_0276] or ompF [ECS88_0957] or ompN [ECS88_1492] or ompC [ECS88_2364]

222. L-serine transport via diffusion (extracellular to periplasm)
   L-Serine [extracellular space] <=> L-Serine [periplasm]
   Genes: phoE [ECS88_0276] or ompF [ECS88_0957] or ompN [ECS88_1492] or ompC [ECS88_2364]

223. Sucrose transport transport via diffusion (extracellular to periplasm)
   Sucrose [extracellular space] <=> Sucrose [periplasm]
   Genes: phoE [ECS88_0276] or ompF [ECS88_0957] or ompN [ECS88_1492] or ompC [ECS88_2364]

224. Sulfoaceate transport via diffusion (extracellular to periplasm)
   Sulfoacetate [extracellular space] <=> Sulfoacetate [periplasm]
   Genes: ompN [ECS88_1492] or ompC [ECS88_2364] or phoE [ECS88_0276] or ompF [ECS88_0957]

225. Shikimate transport via diffusion (extracellular to periplasm)
   Shikimate [extracellular space] <=> Shikimate [periplasm]
   Genes: phoE [ECS88_0276] or ompF [ECS88_0957] or ompN [ECS88_1492] or ompC [ECS88_2364]

226. Selenite transport via diffusion (extracellular to periplasm)
   Selenite [extracellular space] <=> Selenite [periplasm]
   Genes: ompN [ECS88_1492] or ompF [ECS88_0957] or ompC [ECS88_2364] or phoE [ECS88_0276]

227. D-tartrate transport via diffusion (extracellular to periplasm)
   D-tartrate [extracellular space] <=> D-tartrate [periplasm]
   Genes: ompN [ECS88_1492] or ompC [ECS88_2364] or phoE [ECS88_0276] or ompF [ECS88_0957]

228. Tartrate transport via diffusion (extracellular to periplasm)
   L-tartrate [extracellular space] <=> L-tartrate [periplasm]
   Genes: phoE [ECS88_0276] or ompF [ECS88_0957] or ompN [ECS88_1492] or ompC [ECS88_2364]

229. SO2 transport via diffusion (extracellular to periplasm)
   Sulfur dioxide [extracellular space] <=> Sulfur dioxide [periplasm]
   Genes: phoE [ECS88_0276] or ompF [ECS88_0957] or ompN [ECS88_1492] or ompC [ECS88_2364]

230. Sulfite transport via diffusion (extracellular to periplasm)
   Sulfite [extracellular space] <=> Sulfite [periplasm]
   Genes: phoE [ECS88_0276] or ompF [ECS88_0957] or ompN [ECS88_1492] or ompC [ECS88_2364]

231. Sulfate transport via diffusion (extracellular to periplasm)
   Sulfate [extracellular space] <=> Sulfate [periplasm]
   Genes: phoE [ECS88_0276] or ompF [ECS88_0957] or ompN [ECS88_1492] or ompC [ECS88_2364]

232. Taurine transport via diffusion (extracellular to periplasm)
   Taurine [extracellular space] <=> Taurine [periplasm]
   Genes: phoE [ECS88_0276] or ompF [ECS88_0957] or ompN [ECS88_1492] or ompC [ECS88_2364]

233. Thiocyanate transport via diffusion (extracellular to periplasm)
   Thiocyanate [extracellular space] <=> Thiocyanate [periplasm]
   Genes: phoE [ECS88_0276] or ompF [ECS88_0957] or ompN [ECS88_1492] or ompC [ECS88_2364]

234. Spermidine transport via diffusion (extracellular to periplasm)
   Spermidine [extracellular space] <=> Spermidine [periplasm]
   Genes: phoE [ECS88_0276] or ompF [ECS88_0957] or ompN [ECS88_1492] or ompC [ECS88_2364]

235. Pyridoxamine transport via diffusion (extracellular)
   Pyridoxamine [extracellular space] <=> Pyridoxamine [periplasm]
   Genes: ompC [ECS88_2364] or ompF [ECS88_0957] or ompN [ECS88_1492] or phoE [ECS88_0276]

236. Thiamine transport via diffusion (extracellular to periplasm)
   Thiamin [extracellular space] <=> Thiamin [periplasm]
   Genes: phoE [ECS88_0276] or ompF [ECS88_0957] or ompN [ECS88_1492] or ompC [ECS88_2364]

237. Phospho-L-threonine transport via diffusion (extracellular to periplasm)
   L-Threonine O-3-phosphate [extracellular space] <=> L-Threonine O-3-phosphate [periplasm]
   Genes: phoE [ECS88_0276] or ompF [ECS88_0957] or ompN [ECS88_1492] or ompC [ECS88_2364]

238. Thymidine transport via diffusion (extracellular to periplasm)
   Thymidine [extracellular space] <=> Thymidine [periplasm]
   Genes: phoE [ECS88_0276] or ompF [ECS88_0957] or ompN [ECS88_1492] or ompC [ECS88_2364]

239. Pyridoxine transport via diffusion (extracellular)
   Pyridoxine [extracellular space] <=> Pyridoxine [periplasm]
   Genes: ompC [ECS88_2364] or ompF [ECS88_0957] or ompN [ECS88_1492] or phoE [ECS88_0276]

240. L-threonine transport via diffusion (extracellular to periplasm)
   L-Threonine [extracellular space] <=> L-Threonine [periplasm]
   Genes: phoE [ECS88_0276] or ompF [ECS88_0957] or ompN [ECS88_1492] or ompC [ECS88_2364]

241. Thymine transport via diffusion (extracellular to periplasm)
   Thymine [extracellular space] <=> Thymine [periplasm]
   Genes: ompF [ECS88_0957] or ompN [ECS88_1492] or ompC [ECS88_2364] or phoE [ECS88_0276]

242. Tetracycline transport via diffusion (extracellular to periplasm)
   Tetracycline [extracellular space] <=> Tetracycline [periplasm]
   Genes: ompN [ECS88_1492] or ompC [ECS88_2364] or ompF [ECS88_0957] or phoE [ECS88_0276]

243. Tungstate transport via diffusion (extracellular to periplasm)
   Tungstate [extracellular space] <=> Tungstate [periplasm]
   Genes: ompC [ECS88_2364] or ompN [ECS88_1492] or phoE [ECS88_0276] or ompF [ECS88_0957]

244. Tyramine transport via diffusion (extracellular to periplasm)
   Tyramine [extracellular space] <=> Tyramine [periplasm]
   Genes: phoE [ECS88_0276] or ompF [ECS88_0957] or ompN [ECS88_1492] or ompC [ECS88_2364]

245. Phopho-L-tyrosine transport via diffusion (extracellular to periplasm)
   Phosphotyrosine [extracellular space] <=> Phosphotyrosine [periplasm]
   Genes: ompC [ECS88_2364] or phoE [ECS88_0276] or ompF [ECS88_0957] or ompN [ECS88_1492]

246. Trimethylamine N-oxide transport via diffusion (extracellular to periplasm)
   Trimethylamine N-oxide [extracellular space] <=> Trimethylamine N-oxide [periplasm]
   Genes: phoE [ECS88_0276] or ompF [ECS88_0957] or ompN [ECS88_1492] or ompC [ECS88_2364]

247. Trimethylamine transport via diffusion (extracellular to periplasm)
   Trimethylamine [extracellular space] <=> Trimethylamine [periplasm]
   Genes: phoE [ECS88_0276] or ompF [ECS88_0957] or ompN [ECS88_1492] or ompC [ECS88_2364]

248. Pyridoxal transport via diffusion (extracellular)
   Pyridoxal [extracellular space] <=> Pyridoxal [periplasm]
   Genes: ompC [ECS88_2364] or ompF [ECS88_0957] or ompN [ECS88_1492] or phoE [ECS88_0276]

249. L-tyrosine transport via diffusion (extracellular to periplasm)
   L-Tyrosine [extracellular space] <=> L-Tyrosine [periplasm]
   Genes: phoE [ECS88_0276] or ompF [ECS88_0957] or ompN [ECS88_1492] or ompC [ECS88_2364]

250. UDP-N-acetyl-D-glucosamine transport via diffusion (extracellular to periplasm)
   UDP-N-acetyl-D-glucosamine [extracellular space] <=> UDP-N-acetyl-D-glucosamine [periplasm]
   Genes: phoE [ECS88_0276] or ompF [ECS88_0957] or ompN [ECS88_1492] or ompC [ECS88_2364]

251. Trehalose transport via diffusion (extracellular to periplasm)
   Trehalose [extracellular space] <=> Trehalose [periplasm]
   Genes: phoE [ECS88_0276] or ompF [ECS88_0957] or ompN [ECS88_1492] or ompC [ECS88_2364]

252. L-tryptophan transport via diffusion (extracellular to periplasm)
   L-Tryptophan [extracellular space] <=> L-Tryptophan [periplasm]
   Genes: phoE [ECS88_0276] or ompF [ECS88_0957] or ompN [ECS88_1492] or ompC [ECS88_2364]

253. UDP-N-acetyl-D-galactosamine transport via diffusion (extracellular to periplasm)
   UDP-N-acetyl-D-galactosamine [extracellular space] <=> UDP-N-acetyl-D-galactosamine [periplasm]
   Genes: phoE [ECS88_0276] or ompF [ECS88_0957] or ompN [ECS88_1492] or ompC [ECS88_2364]

254. Thiosulfate transport via diffusion (extracellular to periplasm)
   Thiosulfate [extracellular space] <=> Thiosulfate [periplasm]
   Genes: phoE [ECS88_0276] or ompF [ECS88_0957] or ompN [ECS88_1492] or ompC [ECS88_2364]

255. UDPgalactose transport via diffusion (extracellular to periplasm)
   UDPgalactose [extracellular space] <=> UDPgalactose [periplasm]
   Genes: phoE [ECS88_0276] or ompF [ECS88_0957] or ompN [ECS88_1492] or ompC [ECS88_2364]

256. Pyruvate transport via diffusion (extracellular to periplasm)
   Pyruvate [extracellular space] <=> Pyruvate [periplasm]
   Genes: phoE [ECS88_0276] or ompF [ECS88_0957] or ompN [ECS88_1492] or ompC [ECS88_2364]

257. UDP-D-glucuronate transport via diffusion (extracellular to periplasm)
   UDP-D-glucuronate [extracellular space] <=> UDP-D-glucuronate [periplasm]
   Genes: phoE [ECS88_0276] or ompF [ECS88_0957] or ompN [ECS88_1492] or ompC [ECS88_2364]

258. UMP transport via diffusion (extracellular to periplasm)
   UMP [extracellular space] <=> UMP [periplasm]
   Genes: ompF [ECS88_0957] or ompN [ECS88_1492] or ompC [ECS88_2364] or phoE [ECS88_0276]

259. UDPglucose transport via diffusion (extracellular to periplasm)
   UDPglucose [extracellular space] <=> UDPglucose [periplasm]
   Genes: phoE [ECS88_0276] or ompF [ECS88_0957] or ompN [ECS88_1492] or ompC [ECS88_2364]

260. Uracil transport via diffusion (extracellular to periplasm)
   Uracil [extracellular space] <=> Uracil [periplasm]
   Genes: phoE [ECS88_0276] or ompF [ECS88_0957] or ompN [ECS88_1492] or ompC [ECS88_2364]

261. Urea transport via diffusion (extracellular to periplasm)
   Urea [extracellular space] <=> Urea [periplasm]
   Genes: phoE [ECS88_0276] or ompF [ECS88_0957] or ompN [ECS88_1492] or ompC [ECS88_2364]

262. Quinate transport via diffusion (extracellular to periplasm)
   Quinate [extracellular space] <=> Quinate [periplasm]
   Genes: ompC [ECS88_2364] or ompN [ECS88_1492] or phoE [ECS88_0276] or ompF [ECS88_0957]

263. L-valine transport via diffusion (extracellular to periplasm)
   L-Valine [extracellular space] <=> L-Valine [periplasm]
   Genes: phoE [ECS88_0276] or ompF [ECS88_0957] or ompN [ECS88_1492] or ompC [ECS88_2364]

264. Xanthine transport via diffusion (extracellular to periplasm)
   Xanthine [extracellular space] <=> Xanthine [periplasm]
   Genes: phoE [ECS88_0276] or ompF [ECS88_0957] or ompN [ECS88_1492] or ompC [ECS88_2364]

265. XMP transport via diffusion (extracellular to periplasm)
   Xanthosine 5'-phosphate [extracellular space] <=> Xanthosine 5'-phosphate [periplasm]
   Genes: phoE [ECS88_0276] or ompF [ECS88_0957] or ompN [ECS88_1492] or ompC [ECS88_2364]

266. Xanthosine transport via diffusion (extracellular to periplasm)
   Xanthosine [extracellular space] <=> Xanthosine [periplasm]
   Genes: phoE [ECS88_0276] or ompF [ECS88_0957] or ompN [ECS88_1492] or ompC [ECS88_2364]

267. L-xylulose transport via diffusion (extracellular to periplasm)
   L-Xylulose [extracellular space] <=> L-Xylulose [periplasm]
   Genes: phoE [ECS88_0276] or ompF [ECS88_0957] or ompN [ECS88_1492] or ompC [ECS88_2364]

268. Ribose 5-phosphate transport via diffusion (extracellular to periplasm)
   Alpha-D-Ribose 5-phosphate [extracellular space] <=> Alpha-D-Ribose 5-phosphate [periplasm]
   Genes: phoE [ECS88_0276] or ompF [ECS88_0957] or ompN [ECS88_1492] or ompC [ECS88_2364]

269. D-xylose transport via diffusion (extracellular to periplasm)
   D-Xylose [extracellular space] <=> D-Xylose [periplasm]
   Genes: phoE [ECS88_0276] or ompF [ECS88_0957] or ompN [ECS88_1492] or ompC [ECS88_2364]

270. Zinc (Zn+2) transport via diffusion (extracellular to periplasm)
   Zinc [extracellular space] <=> Zinc [periplasm]
   Genes: phoE [ECS88_0276] or ompF [ECS88_0957] or ompN [ECS88_1492] or ompC [ECS88_2364]

271. D-arabinose transport via diffusion (extracellular to periplasm)
   D Arabinose [extracellular space] <=> D Arabinose [periplasm]
   Genes: phoE [ECS88_0276] or ompF [ECS88_0957] or ompN [ECS88_1492] or ompC [ECS88_2364]

Subsystem: Transport, Outer Membrane Porin